Organism: Escherichia coli K-12 MG1655
Source: RegulonDB 14.5
Location: 4172057-4174047, forward strand
Promoter sequences: the transcription start is the capital letter

Genes in order:
1. murB (b3972): UDP-N-acetylenolpyruvoylglucosamine reductase
2. birA (b3973): DNA-binding transcriptional repressor/biotin-[acetyl-CoA-carboxylase] ligase BirA

Transcription units:
- murB, birA. Weak evidence.

Operon: murB-birA
